superpathway of carotenoid biosynthesis in plants (part 2 of 2)

Organisms with evidence: Solanum tuberosum, Lactuca sativa romaine, Capsicum annuum
Source: PlantCyc 17.0

Reactions in order (part 2 of 2):
11. 15-cis-phytoene + a plastoquinone => 15,9'-di-cis-phytofluene + a plastoquinol (RXN-12243)
   enzyme: 15-cis-phytoene desaturase [Arabidopsis thaliana], gene not recorded; evidence: PMID 9914519. Note: The enzyme phytoene desaturase (PYD) from Arabidopsis thaliana was expressed in E. coli and its function demonstrated.
12. 15,9'-di-cis-phytofluene + a plastoquinone => 9,15,9'-tri-cis-ζ-carotene + a plastoquinol (RXN-12244)
   enzyme: 15,9'-di-cis-phytofluene desaturase [Arabidopsis thaliana], gene not recorded; evidence: PMID 9914519. Note: The enzyme phytoene desaturase (PYD) from Arabidopsis thaliana was expressed in E. coli and its function demonstrated.
13. 9,15,9'-tri-cis-ζ-carotene <=> 9,9'-di-cis-ζ-carotene (EC 5.2.1.12; RXN-11354; spontaneous)
   enzyme: ζ-carotene isomerase [Arabidopsis thaliana], encoded by Z-ISO (AT1G10830); evidence: PMID 20335404, 26075523. Note: The reaction catalyzed by this ζ-carotene isomerase is one of four redox reactions that are coupled to an electron transport chain and convert the colorless 15-cis-phytoene to the red-colored all-trans-lycopene. While this reaction can be catalyzed by light, it is also catalyzed enzymatically, as all-trans-lycopene biosynthesis can occur in the dark. The Z-ISO gene has been identified by analyzing mutants that accumulated 9,15,9'-tri-cis-ζ-carotene in the dark. Sequence comparison for 12 candidate genes pointed to only one mutated gene, At1g10830. Transcript levels were induced by light and reduced by night extension. The highest transcript levels were detected in leaf. The protein is localized in the chloroplast. To demonstrate the function of the gene, an E. coli complementation platform was utilized. Using this system, it was demonstrated that 9,15,9'-tri-cis-ζ-carotene was converted to 9,9'-di-cis-ζ-carotene only in the presence of the gene. Similar sequences were found in higher and lower plants, algae, diatoms, and cyanobacteria. The function of the maize homolog was directly demonstrated by an in vitro activity assay with purified recombinant protein. The isomerase activity was controlled by redox state. The maize enzyme was functional only in its reduced form, and was shown to be a heme-containing enzyme.
   enzyme: 15-cis-ζ-carotene isomerase [Zea mays], encoded by Z-ISO; located in chloroplast membrane; evidence: PMID 17434985, 20335404, 26075523. Note: The Z-ISO enzyme of maize catalyzes an important isomerization in the trans-lycopene biosynthetic process. The substrate of Z-ISO, 9,15,9'-tri-cis-ζ-carotene was first determined due to its accumulation in the dark-grown tissues of the y9 Z-ISO deficient mutant. Because the isomerization of 9,15,9'-tri-cis-ζ-carotene can be stimulated by light, the mutant phenotype of y9 is much less noticeable under light-grown conditions. The gene encoding Z-ISO was later cloned following the identification of its ortholog, Z-ISO, in Arabidopsis thaliana. When expressed in dark-grown E.coli, this enzyme can catalyze the formation of 9,9'-di-cis-ζ-carotene. The function was further demonstrated by an in vitro activity assay with purified recombinant protein. The isomerase activity was controlled by redox state. The enzyme was functional only in its reduced form. It was shown that the enzyme was a heme-containing enzyme. This enzyme is located at the chloroplast membranes. Higher levels of ZmZ-ISO transcript are detected in etiolated maize leaves and roots than in the embryo or endosperm 20 days post-pollination.
14. 9,9'-di-cis-ζ-carotene + an electron-transfer quinone => 7,9,9'-cis-neurosporene + an electron-transfer quinol (RXN-11356)
   enzyme: enzyme [Capsicum annuum], encoded by CA08g10750; evidence: PMID 15503129
   enzyme: 9,9'-di-cis-ζ-carotene desaturase [Zea mays], encoded by ZDS; evidence: PMID 14504297. Note: ZDS does not catalyze the desaturation of phytoene when expressed in E.coli indicating that it only carries out the two desaturations that occur later in the trans-lycopene biosynthesis pathway. This enzyme is predicted to be transported into plastids and to have a molecular mass of about 56 kDa following transit peptide cleavage.
   enzyme: 9,9'-di-cis-ζ-carotene desaturase [Arabidopsis thaliana], gene not recorded; evidence: PMID 9914519. Note: In light ζ-Carotene meets the stereospecific requirements of ζ-carotene desaturase and pro-lycopene is formed. The enzyme has been recombinantly expressed and purified in E. coli and its function demonstrated.
15. 7,9,9'-cis-neurosporene + an electron-transfer quinone => prolycopene + an electron-transfer quinol (RXN-11357)
   enzyme: enzyme [Capsicum annuum], encoded by CA08g10750; evidence: PMID 15503129
   enzyme: 7,9,9'-cis-neurosporene desaturase [Zea mays], encoded by ZDS; evidence: PMID 14504297. Note: ZDS does not catalyze the desaturation of phytoene when expressed in E.coli indicating that it only carries out the two desaturations that occur later in the trans-lycopene biosynthesis pathway. This enzyme is predicted to be transported into plastids and to have a molecular mass of about 56 kDa following transit peptide cleavage.
   enzyme: 7,9,9'-cis-neurosporene desaturase [Arabidopsis thaliana], gene not recorded; evidence: PMID 9914519. Note: In light ζ-Carotene meets the stereospecific requirements of ζ-carotene desaturase and pro-lycopene is formed. The enzyme has been recombinantly expressed and purified in E. coli and its function demonstrated.
16. prolycopene => all-trans-lycopene (EC 5.2.1.13; RXN-8042)
   enzyme: prolycopene isomerase [Arabidopsis thaliana], encoded by CRTISO (AT1G06820); evidence: PMID 11884677. Note: Mutants affected in the Arabidopsis thaliana CRTISO gene accumulate acyclic, poly-cis-carotene precursors: prolycopene, 7,9,9'-cis-neurosporene and a mix of ζ-carotene isomers. The accumulation of these compounds leads to a distinctive orange-yellow coloration of the cotyledons, in constrast with the yellow coloration of those of wild type. The accumulation of cis-carotenes rapidly disappears upon exposure to light. The protein responsible for this mutant phenotype was identified as a carotenoid isomerase. Its activity was confirmed by heterologous expression in E. coli: extracts of mutant, dark-grown Arabidopsis mutants were co-incubated with recombinant CRTISO-expressing E. coli extracts; the mixture was shown to consistently contain an increase in all-trans-lycopene, neurosporene and all-trans-ζ-carotene.
   enzyme: carotenoid isomerase [Chlamydomonas reinhardtii], encoded by CRTISO (CHLREDRAFT_196597). Note: Carotenoid isomerase (carotene isomerase), putative chloroplast precursor; (crtH) (CIS) This most likely corresponds to Cre16.g651923.t1.1.
   enzyme: prolycopene isomerase [Solanum lycopersicum], encoded by CRTISO; activated by NADH, NADPH, succinate; evidence: PMID 15557094, 11884678. Note: The fruits of the tomato mutant tangerine are orange and accumulate prolycopene instead of all-trans-lycopene, which is normally synthesized in wild type fruits. This mutation therefore indicated the involvement of the gene (CRTISO) in carotenoid isomerization from their cis to their trans form. The ripe fruits of the tangerine mutant contains a mixture of cis-carotenes: 30-50% of prolycopene, approximately 2% of |CPD-7519|, 6% to 11% of 7,9,9'-cis-neurosporene, 20% to 30% of |CPD-7526|, some 9,15,9'-tri-cis-ζ-carotene, and approximately 8% to 10% 9-cis-phytofluene. Escherichia coli strain expressing the recombinant tomato CRTISO gene showed substantial cis-to-trans carotene isomerization with a decrease in prolycopene content, concomittent with di-cis- and trans-lycopene content. In addition, direct incubation of 7,9,9'-cis-neurosporene with the enzymatic extract from Escherichia coli indicated that this compound can serve as a direct substrate for CRTISO, and leading, most probably, to the production of 9'-cis-neurosporene, though the exact chemical structure of this compound was not conserved. The activity of the recombinant protein was increased by addition of NADH, NADPH or succinate. This result and the study of various inhibitors led to the suggestion that the presence of a reduced component of the electron transfer chain is required for the isomerization activity of CRTISO.
[lutein biosynthesis]
17. δ-carotene => α-carotene (EC 5.5.1.19; RXN1F-148)
   enzyme: δ-carotene β-cyclase [Chlamydomonas reinhardtii], encoded by Cre06.g267600; evidence: PMID 16143839. Note: Lycopene epsilon cyclase (CrtL-e) (LEC), chloroplast precursor MapMan: 16.1.4.4 secondary metabolism.isoprenoids.carotenoids.lycopene epsilon cyclase MapMan: 20.2.5 stress.abiotic.light
   enzyme: δ-carotene β-cyclase [Solanum lycopersicum], encoded by CrtL-b; evidence: PMID 8624411, 10205893. Note: The lycopene β-cyclase found in tomato is encoded by the CrtL-b gene which was isolated from tomato leaves. The gene was recombinantly expressed in Escherichia coli and shown to encode a protein able to add a β ring at each end of all-trans-lycopene to form all-trans-β-carotene (and the intermediate: γ-carotene). Additionally, the enzyme was shown to catalyze the formation of β-zeacarotene from all-trans neurosporene. When the gene was coexpressed in Escherichia coli with constructs containing the tomato gene CrtL-e encoding the lycopene ε-cyclase, variable amounts (depending on the constructs used) of α-carotene were obtained, showing that the same lycopene β-cyclase could be used in the formation of β-carotene and α-carotene.
18. H+ + α-carotene + NADPH + dioxygen => zeinoxanthin + NADP+ + H2O (EC 1.14.99; RXN-5961)
   enzyme: β carotene hydroxylase [Chlamydomonas reinhardtii], encoded by CHYB (CHLREDRAFT_164400); evidence: PMID 17932292, 15849308. Note: β carotene hydroxylase MapMan: 16.1.4 secondary metabolism.isoprenoids.carotenoids
   enzyme: β-ring hydroxylase [Arabidopsis thaliana], encoded by LUT5 (AT1G31800); evidence: PMID 16492736. Note: A number of Arabidopsis thaliana mutants affected in the LUT5 gene were shown to be defective in the production of lutein (18% reduction) and accumulates two lutein biosynthesis-intermediate compounds: α-carotene and α-cryptoxanthin. Moreover, a reduction in total amounts of β,β-carotenoids is observed alongside an increase in total β,ε-carotenoids. It is therefore thought that the protein encoded by this gene possesses β-ring hydroxylase activity. The enzyme has not been purified and characterized.
19. zeinoxanthin + a reduced [NADPH-hemoprotein reductase] + dioxygen => lutein + an oxidized [NADPH-hemoprotein reductase] + H2O (EC 1.14.14.158; RXN-5962)
   enzyme: ε-ring hydroxylase [Arabidopsis thaliana], encoded by LUT1 (AT3G53130); evidence: PMID 12782726, 11587509, 8837513, 14709673. Note: A number of Arabidopsis thaliana mutants affected in the LUT1 gene were shown to be defective in the production of lutein from zeinoxanthin, indicating that the enzyme encoded by this gene possesses ε-hydroxylase activity [PMID 14709673, 8837513]. The enzyme has not been purified and characterized.
[α-carotene biosynthesis]
20. all-trans-lycopene => δ-carotene (EC 5.5.1.18; RXN1F-147)
   enzyme: trans-lycopene ε-cyclase [Solanum lycopersicum], encoded by CrtL-e; evidence: PMID 10205893. Note: The lycopene ε-cyclase found in Solanum lycopersicum was recombinantly expressed into Escherichia coli and shown to predominantly yield the production of δ-carotene, with trace amounts of ε-carotene. However, since ε-carotene is not usually found in tomato tissues, it has been postulated that its presence might be the result of the gene heterologous expression in Escherichia coli.
   enzyme: lycopene ε-cyclase [Lactuca sativa], encoded by LCYe; evidence: PMID 11226339. Note: The lycopene ε-cyclase found in Lactuca sativa differs from the Arabidopsis thaliana lycopene ε cyclase in that it can catalyze the addition of an ε-ring at both ends of lycopene to for a bicyclic ε-carotene. The cDNA encoding this protein was recombinantly expressed into E. coli and shown to yield predominantly (? 90%) ε-carotene; this result is in accord with the accumulation of carotenoids with two ε-rings in romaine lettuce in vivo.
   enzyme: lycopene ε cyclase [Arabidopsis thaliana], encoded by LUT2 (AT5G57030); evidence: PMID 8837512. Note: The cDNA encoding the ε-cyclase catalyzing the cyclization of lycopene was isolated from Arabidopsis thaliana and recombinant expressed in E. coli. It was demonstrated that the ε-cyclase added one ring forming the monocyclic δ-carotene but was unable to introduce a second ε ring.
[β-carotene biosynthesis]
21. all-trans-lycopene => γ-carotene (EC 5.5.1.19; RXN1F-150)
   enzyme: lycopene β cyclase [Narcissus pseudonarcissus], encoded by LCY1; evidence: PMID 1894603, 9288918, 10634784. Note: The carotenoid biosynthetic enzymes of Narcissus pseudonarcissus are more abundant in the chromoplasts than in the chloroplasts. The lycopene cyclase reaction was investigated in Narcissus pseudonarcissus chromoplast membranes. At the time it was not known that (EC 5.2.1.13, prolycopene isomerase) and EC 5.5.1.19, lycopene β-cyclase are different entities, and the two reactions were studied together, using prolycopene as substrate. The reaction was completely dependent on NADPH, and the authors speculated that the requirement is due to the isomerization reaction, which consis of an intramolecular redox reaction (reduction of the cis double bond, rotation, reoxidation, and trans double bond formation). A cDNA encoding the the cyclase was eventually cloned (under SP6 promoter control), and the clone was used for in vitro transcription and translation. The recombinant protein was imported into isolated pea chloroplasts, resulting in truncation by 8kD, and its localization was studied. Even though the protein is known to depend on membrane association for enzymatic activity, the recombinant protein did not assemble to membranes upon import, and remained in a soluble state in the stroma. The enzyme did show a higher association competence to thylakoid membrane after they were treated with a proteinase, suggesting the presence of thylakoidal inhibitory proteins. The protein formed high molecular-mass complexes upon import, which were partially dissociated upon addition of ATP. In a later study, the gene was cloned into rice, as part of engineering an all-trans-β-carotene synthetic pathway into the rice endosperm (the resulting strain known as Golden Rice).
   enzyme: trans lycopene β- cyclase [Solanum lycopersicum], encoded by CrtL-b; evidence: PMID 8624411, 10205893. Note: The lycopene β-cyclase found in tomato is encoded by the CrtL-b gene which was isolated from tomato leaves. The gene was recombinantly expressed in Escherichia coli and shown to encode a protein able to add a β ring at each end of all-trans-lycopene to form all-trans-β-carotene (and the intermediate: γ-carotene). Additionally, the enzyme was shown to catalyze the formation of β-zeacarotene from all-trans neurosporene. When the gene was coexpressed in Escherichia coli with constructs containing the tomato gene CrtL-e encoding the lycopene ε-cyclase, variable amounts (depending on the constructs used) of α-carotene were obtained, showing that the same lycopene β-cyclase could be used in the formation of β-carotene and α-carotene.
   enzyme: lycopene β cyclase [Arabidopsis thaliana], encoded by LYC (AT3G10230); evidence: PMID 8837512. Note: Encodes a protein with lycopene β-cyclase activity. This enzyme uses the linear, symmetrical lycopene as substrate. The enzyme introduces a ring at both ends of lycopene to form the bicyclic β-carotene (via the formation of the intermediate γ-carotene). The LYC gene from Arabidopsis was recombinantly expressed in engineered E. coli strains modified to produced neurosporene or lycopene. In the former, the gene product led to the formation of β-zeacarotene, whilst in the latter case, it led to the formation of β-carotene with no detectable γ-intermediate.
22. γ-carotene => β-carotene (EC 5.5.1.19; RXN1F-151)
   enzyme: lycopene β cyclase [Narcissus pseudonarcissus], encoded by LCY1; evidence: PMID 1894603, 9288918, 10634784. Note: The carotenoid biosynthetic enzymes of Narcissus pseudonarcissus are more abundant in the chromoplasts than in the chloroplasts. The lycopene cyclase reaction was investigated in Narcissus pseudonarcissus chromoplast membranes. At the time it was not known that (EC 5.2.1.13, prolycopene isomerase) and EC 5.5.1.19, lycopene β-cyclase are different entities, and the two reactions were studied together, using prolycopene as substrate. The reaction was completely dependent on NADPH, and the authors speculated that the requirement is due to the isomerization reaction, which consis of an intramolecular redox reaction (reduction of the cis double bond, rotation, reoxidation, and trans double bond formation). A cDNA encoding the the cyclase was eventually cloned (under SP6 promoter control), and the clone was used for in vitro transcription and translation. The recombinant protein was imported into isolated pea chloroplasts, resulting in truncation by 8kD, and its localization was studied. Even though the protein is known to depend on membrane association for enzymatic activity, the recombinant protein did not assemble to membranes upon import, and remained in a soluble state in the stroma. The enzyme did show a higher association competence to thylakoid membrane after they were treated with a proteinase, suggesting the presence of thylakoidal inhibitory proteins. The protein formed high molecular-mass complexes upon import, which were partially dissociated upon addition of ATP. In a later study, the gene was cloned into rice, as part of engineering an all-trans-β-carotene synthetic pathway into the rice endosperm (the resulting strain known as Golden Rice).
   enzyme: γ-carotene β- cyclase [Solanum lycopersicum], encoded by CrtL-b; evidence: PMID 8624411, 10205893. Note: The lycopene β-cyclase found in tomato is encoded by the CrtL-b gene which was isolated from tomato leaves. The gene was recombinantly expressed in Escherichia coli and shown to encode a protein able to add a β ring at each end of all-trans-lycopene to form all-trans-β-carotene (and the intermediate: γ-carotene). Additionally, the enzyme was shown to catalyze the formation of β-zeacarotene from all-trans neurosporene. When the gene was coexpressed in Escherichia coli with constructs containing the tomato gene CrtL-e encoding the lycopene ε-cyclase, variable amounts (depending on the constructs used) of α-carotene were obtained, showing that the same lycopene β-cyclase could be used in the formation of β-carotene and α-carotene.

Genes (28): ABA4, NSY, NYS, AT1G08550, VDE1, Cre02.g082550, ABA2, ZE, VDE, CRTZ, CHYB, β-OHase 2, PSY, PSY1, g1866.t1, Z-ISO, CA08g10750, ZDS, CRTISO, Cre06.g267600, CrtL-b, LUT5, LUT1, CrtL-e, LCYe, LUT2, LCY1, LYC
